L-methionine biosynthesis via de novo pathway in Chelativorans sp. (strain BNC1)

Class: Amino-acid biosynthesis

Sub-pathway: L-methionine from L-homocysteine (MetE route)
Step 1 of 1: 5-methyltetrahydropteroyltriglutamate--homocysteine methyltransferase, gene metE (Meso_2701), UniProt Q11EU7, EC 2.1.1.14
  5-methyltetrahydropteroyltri-L-glutamate + L-homocysteine = tetrahydropteroyltri-L-glutamate + L-methionine [RHEA:21196]
  Cofactors: Zn(2+)
  Function: Catalyzes the transfer of a methyl group from 5-methyltetrahydrofolate to homocysteine resulting in methionine formation.
  Evidence for the pathway: by sequence model

Sub-pathway: O-acetyl-L-homoserine from L-homoserine
Step 1 of 1: Homoserine O-acetyltransferase, gene metAA (Meso_3083), UniProt Q11DS0, EC 2.3.1.31
  L-homoserine + acetyl-CoA = O-acetyl-L-homoserine + CoA [RHEA:13701]
  Location: Cytoplasm
  Function: Transfers an acetyl group from acetyl-CoA to L-homoserine, forming acetyl-L-homoserine.
  Evidence for the pathway: by sequence model
